Reaction: Protein asparagine + (alpha-D-Glucosyl)3-(alpha-D-mannosyl)8-beta-D-mannosyl-diacetylchitobiosyldiphosphodolichol = (alpha-D-Glucosyl)3-(alpha-D-mannosyl)8-beta-D-mannosyl-diacetylchitobiosyl-L-asparagine (protein) + Dolichyl diphosphate
Not balanced or not checked.

The same reaction in each source database:
- BiGG: H+ + Dolichyl diphosphate + (alpha-D-Glucosyl)3-(alpha-D-mannosyl)8-beta-D-mannosyl-diacetylchitobiosyl-L-asparagine (protein) = Asn  X  Ser FSLASH Thr l + (alpha-D-Glucosyl)3-(alpha-D-mannosyl)8-beta-D-mannosyl-diacetylchitobiosyldiphosphodolichol
- BiGG: H+ + (alpha-D-Glucosyl)3-(alpha-D-mannosyl)8-beta-D-mannosyl-diacetylchitobiosyl-L-asparagine (protein) + Dolichyl diphosphate = Asn  X  Ser FSLASH Thr l + (alpha-D-Glucosyl)3-(alpha-D-mannosyl)8-beta-D-mannosyl-diacetylchitobiosyldiphosphodolichol

Names: Dolichyl-diphosphooligosaccharide-protein glycotransferase; Dolichyl-diphosphooligosaccharide:protein-L-asparagine oligopolysaccharidotransferase (CHO)

Source identifiers: BiGG DOLASNT_c, BiGG DOLASNTer
MetaNetX MNXR97693
